Organism: Bacillus licheniformis (strain ATCC 14580 / DSM 13 / JCM 2505 / CCUG 7422 / NBRC 12200 / NCIMB 9375 / NCTC 10341 / NRRL NRS-1264 / Gibson 46)

Sub-pathway: GMP from XMP (L-Gln route)
Step 1 of 1: GMP synthase [glutamine-hydrolyzing], gene guaA (BLi00686), UniProt Q65MU0, EC 6.3.5.2
  XMP + L-glutamine + ATP + H2O = GMP + L-glutamate + AMP + diphosphate + 2 H(+) [RHEA:11680]
  Function: Catalyzes the synthesis of GMP from XMP.
  Evidence for the pathway: by sequence model

Pathway: GMP biosynthesis (purine metabolism) in Bacillus licheniformis (strain ATCC 14580 / DSM 13 / JCM 2505 / CCUG 7422 / NBRC 12200 / NCIMB 9375 / NCTC 10341 / NRRL NRS-1264 / Gibson 46).
